1-(beta-D-ribofuranosyl)-1,4-dihydronicotinamide:quinone oxidoreductase
KEGG reaction R07361

[Equation]
1-(beta-D-Ribofuranosyl)-1,4-dihydronicotinamide + Quinone <=> Nicotinamide-beta-riboside + Hydroquinone

[Compounds]
Nicotinamide-beta-riboside (C03150, C11H15N2O5)
1-(beta-D-Ribofuranosyl)-1,4-dihydronicotinamide (C15497, C11H16N2O5)
Quinone (C15602)
Hydroquinone (C15603)

[Enzymes]
1.10.99.3 Transferred to (EC 1.10.5.1)

[Cross-references]
RHEA: 12367
